Liver macrophage in the initiation and progression of liver fibrosis
The role of macrophages in liver fibrosis: composition, heterogeneity, and therapeutic strategies. Xiaocao Ma, et al. Front Immunol. 2024;15(NA). PMC11616179, F1

The role of liver macrophage in the initiation and progression of liver fibrosis. This figure provides an overview of the heterogeneity and plasticity of liver macrophages. (A) KCs, located in the hepatic sinus endothelium, can be activated by DAMPs after suffering from liver injury, and activated KCs can release macrophage chemokine CCL2 to recruit the Ly6Chi subgroup monocytes to the liver. KCs express a variety of PRRs, including TLRs, NODs, and RIG-I, which facilitate the effective identification and removal of foreign pathogens. KCs can also secrete inflammatory cytokines (e.g.IL-1β and TNF-α) to aggravate the damage of hepatocytes. KCs can secrete IL-12, IL-15, IL-1β, and AIM, which further recruit and activate NK-T cells. In turn, NK-T cells can produce inflammatory cytokines, including IFN-γ, thereby modulating the function of KCs and impacting the progression of liver fibrosis. In addition, KCs can regulate a variety of metabolic pathways, including the cholesterol and iron metabolism. Besides, KCs can remove damaged cells and metabolic waste to maintain the metabolic balance. (B) Under the chemotaxis axis, Ly-6Chi subgroup monocytes can be recruited to the liver, where they differentiate into proliferating Ly-6Chi subgroup macrophages, and these macrophages can secrete TGF-β1 and PDGF to activate HSCs. In addition, KCs can also release NLRP3, TGFβ, PDGF, ROS, and RNS, then induce the quiescent HSCs activated into myofibroblasts, ultimately secreting ECM and inducing liver fibrosis. KCs can also secrete MMP9, which is conducive to the degradation of liver ECM. In addition, KCs can promote collagen cross-linking and scar formation by modulating the expression of LOXL2

Text mining of the figure suggests these Homo sapiens genes: CCL2, CCR2, CCL1, CCR8, CCL5, CCR5, TNF, NLRP3, HMGB1, LOXL2, MMP9
